Class: protein

Ligands:
lilotomab (antibody, binding, selective; pKd 8.6; human; PMID 23267131)
naratuximab emtansine (antibody, binding, selective; pEC50 9.3; human; PMID 24002446)
otlertuzumab (antibody, binding, selective; human; PMID 23883821)

Target: CD37 molecule
Family: CD molecules; Tetraspanins
Genes: human CD37; mouse Cd37; rat Cd37